TPS13, (Z)-gamma-bisabolene synthase 2 (Arabidopsis thaliana)

Lipid-related gene in the LIPID MAPS Proteome Database (LMP009632). Gene ID 826960. UniProt Q9T0K1.

Synonyms: ATTPS13; T9E8.40; T9E8_40; terpenoid synthase 13; TPS13
Alternate names: (Z)-gamma-bisabolene synthase 2
EC Number: 4.2.3.40
Summary: Catalyzes the conversion of farnesyl diphosphate to (Z)-gamma-bisabolene and the additional minor products E-nerolidol and alpha-bisabolol. Expressed in cortex and sub-epidermal layers of roots, leaf hydathodes and flower stigmata. Induced by wounding.
Catalytic Activity: (2E,6E)-farnesyl diphosphate = (Z)-gamma- bisabolene + diphosphate. {ECO:0000269 PubMed:16297850}.
Cofactor: Name=Mg(2+); Xref=ChEBI:CHEBI:18420; Evidence={ECO:0000250}; Name=Mn(2+); Xref=ChEBI:CHEBI:29035; Evidence={ECO:0000250}; Note=Binds 3 Mg(2+) or Mn(2+) ions per subunit. {ECO:0000250};
Function: Involved in sesquiterpene (C15) biosynthesis. The major product is (Z)-gamma-bisabolene with minor amounts of (E)- nerolidol and alpha-bisabolol. {ECO:0000269 PubMed:16297850}.
Induction: By wounding. {ECO:0000269 PubMed:16297850}.
Pathway: Secondary metabolite biosynthesis; terpenoid biosynthesis.
Similarity: Belongs to the terpene synthase family. Tpsa subfamily. {ECO:0000305}.
Subcellular Location: Cytoplasm {ECO:0000305}.
Tissue Specificity: Predominantly expressed in roots. Expressed in the cortex and the sub-epidermal layers of roots. Also detected in leaf hydathodes and flower stigmata. {ECO:0000269 PubMed:12566586, ECO:0000269 PubMed:16297850}.
KEGG pathways: Sesquiterpenoid and triterpenoid biosynthesis
BioCyc pathways: farnesene biosynthesis
GO function: cyclase activity (IDA); magnesium ion binding (IEA); terpene synthase activity (IEA); (Z)-gamma-bisabolene synthase activity (IEA)
GO process: farnesyl diphosphate metabolic process (IDA); response to wounding (IEP); sesquiterpenoid biosynthetic process (IDA)
GO component: cytoplasm (IEA)
Domains: Isoprenoid synthase domain; Terpene synthase, metal-binding domain; Terpene synthase, N-terminal domain; Terpenoid cyclases/protein prenyltransferase alpha-alpha toroid